PEX7 (Homo sapiens): relations recorded in Comparative Toxicogenomics Database

PEX7 is affected by Lactic Acid [PMID 30851411]; Selenium [PMID 19244175]; Vitamin E [PMID 19244175]; all-trans-retinoic acid [PMID 23724009]; aristolochic acid A [PMID 33212167]; bisphenol A [PMID 31601247]; cisplatin [PMID 27392435]; cobalt dichloride [PMID 19320972, 19376846]; cyclosporin A [PMID 20106945]; hydrogen peroxide [PMID 18951874]; isotretinoin [PMID 20436886]; methotrexate [PMID 17400583]; paracetamol [PMID 29067470]; theophylline [PMID 18951874]; valproic acid [PMID 23179753, 25979313].